KIF18B (Homo sapiens): relations recorded in Comparative Toxicogenomics Database
Gene-to-gene relations here were derived automatically, often by joining two papers through a shared chemical. They need not mean that one gene acts on the other.

KIF18B has its state changed by AQP7 [PMID 11972053, 32406909]; AQP9 [PMID 11972053, 19341753, 32406909]; AS3MT [PMID 28537708, 32406909]; CTSL [PMID 23968587, 32406909]; GSTO1 [PMID 16930657, 32406909]; PNP [PMID 12928150, 19248796, 32406909]; SLCO1B1 [PMID 16479312, 32406909].
KIF18B is affected by 2,2',4,4'-Tetrabromodiphenyl ether [PMID 31173147]; 2-palmitoylglycerol [PMID 37199045]; Arsenic [PMID 32525701]; Copper [PMID 20971185]; Delta(9)-tetrahydrocannabinol [PMID 29691375]; FR900359 [PMID 37730182]; N-Nitrosopyrrolidine [PMID 32234424]; N-methyl-4-phenylpyridinium [PMID 24810058]; acrolein [PMID 32699268, 32845096]; acrylamide [PMID 32763439]; aflatoxin B1 [PMID 27153756]; aldehyde [PMID 25014914]; all-trans-retinoic acid [PMID 33167477]; alpha-pinene [PMID 32699268]; arsenite(3-) [PMID 32406909]; benzo[a]pyrene [PMID 27901495, 32234424, 32417428]; bisphenol A [PMID 25181051, 26063408, 29275510]; butanal [PMID 26079696]; cadmium atom [PMID 24376830]; caffeine [PMID 35688186]; calcitriol [PMID 21592394]; cobalt dichloride [PMID 19376846]; copper(II) oxide [PMID 22077320]; coumarin [PMID 35688186]; coumestrol [PMID 19167446].
KIF18B is affected by diallyl trisulfide [PMID 34995734]; dicrotophos [PMID 28302478]; dioxygen [PMID 26516004]; folic acid [PMID 24657277]; leflunomide [PMID 28988120]; methotrexate [PMID 24657277]; nickel atom [PMID 25583101]; ozone [PMID 32699268, 32845096]; paracetamol [PMID 22230336, 29067470, 33387578]; pentanal [PMID 26079696]; perfluorononanoic acid [PMID 32588087]; perfluorooctanoic acid [PMID 36326898]; phenethyl isothiocyanate [PMID 26678675]; potassium chromate [PMID 22714537]; propanal [PMID 26079696]; sodium arsenite [PMID 34032870]; testosterone [PMID 21592394]; valproic acid [PMID 19101580, 28001369]; volatile organic compound [PMID 32699268].
KIF18B is in a complex with G3BP1.